Kinetic measurements of one enzymatic reaction
Mus musculus: enzyme, Slc16a1 (P53986). Source: The kinetics, substrate and inhibitor specificity of the lactate transporter of Ehrlich-Lettre tumour cells studied with the intracellular pH indicator BCECF (PMID 7818477).
  forward direction; tissue Ehrlich ascites tumor cell; pH 7.4, 25 °C; Km(2-Oxobutyrate) 0.00016 ± 8e-05 M, rate const. 0.01023 ± 0.00265 s^-1, Vmax 0.0001293 ± 4.017e-05 M s^-1

Reaction: 2-Oxobutyrate <-> 2-Oxobutyrate (SABIO-RK)